A KEGG ortholog group

[Pathways]
  beta-Lactam resistance (map01501)

[Functional classification]
  KEGG Orthology (KO) > Brite Hierarchies > Protein families: signaling and cellular processes > Antimicrobial resistance genes
  Enzymes > 3. Hydrolases > 3.5  Acting on carbon-nitrogen bonds, other than peptide bonds > 3.5.2  In cyclic amides > 3.5.2.6  beta-lactamase
  Antimicrobial resistance genes > Gene variants > beta-Lactamase genes > Class C [MT]
  Antimicrobial resistance: KEGG signatures [br01600.html] > Signature KOs for antimicrobial resistance

Name of this ortholog: beta-lactamase class C ACT/MIR
KEGG ortholog K19215
Symbol: blaACT_MIR
EC: 3.5.2.6

[Cross-references]
  COG: COG1680
  GO: 0008800

[References]
  Bradford PA et al. Imipenem resistance in Klebsiella pneumoniae is associated with the combination of ACT-1, a plasmid-mediated AmpC beta-lactamase, and the foss of an outer membrane protein. Antimicrob Agents Chemother 41:563-9 (1997) PMID:9055993
  Papanicolaou GA et al. Novel plasmid-mediated beta-lactamase (MIR-1) conferring resistance to oxyimino- and alpha-methoxy beta-lactams in clinical isolates of Klebsiella pneumoniae. Antimicrob Agents Chemother 34:2200-9 (1990) PMID:1963529
